Relations of Homo sapiens PRSS42P in Comparative Toxicogenomics Database, through Pathway Commons

PRSS42P is affected by Resveratrol [PMID 23557933]; sunitinib [PMID 31533062]; triclosan [PMID 30510588]; valproic acid [PMID 29154799].